iG2583_1286: Oxidative Phosphorylation
Organism: Escherichia coli O55:H7 str. CB9615
49 reactions and 83 genes.

- Gamma-butyrobetainyl-CoA + L-Carnitine ⇌ L-Carnitinyl-CoA + Gamma-butyrobetaine in the cytosol. Gamma-butyrobetainyl-CoA: carnitine CoA transferase (EC 2.8.3.21), encoded by caiB.
- L-Carnitinyl-CoA ⇌ D-carnitinyl-CoA in the cytosol. Carnitine-CoA racemase (EC 5.1.1), encoded by caiD.
- L-Carnitine + Crotonobetainyl-CoA ⇌ L-Carnitinyl-CoA + Crotonobetaine in the cytosol. Crotonobetainyl-CoA: carnitine CoA transferase (EC 2.8.3.21), encoded by caiB.
- L-Carnitinyl-CoA ⇌ Crotonobetainyl-CoA + H2O in the cytosol. Carnityl-CoA dehydratse (EC 4.2.1.149), encoded by caiD.
- ATP + CoA + Crotonobetaine → ADP + Crotonobetainyl-CoA + Phosphate in the cytosol. Crotonobetaine-CoA Ligase, encoded by caiC.
- ATP + CoA + L-Carnitine → ADP + L-Carnitinyl-CoA + Phosphate in the cytosol. Carnitine-CoA Ligase, encoded by caiC.
- ATP + CoA + D-Carnitine → ADP + D-carnitinyl-CoA + Phosphate in the cytosol. D-Carnitine-CoA Ligase, encoded by caiC.
- 2 H+ [cytosol] + 0.5 O2 [cytosol] + Ubiquinol-8 [cytosol] → H2O [cytosol] + 2 H+ [periplasm] + Ubiquinone-8 [cytosol]. Cytochrome oxidase bd (ubiquinol-8: 2 protons) (periplasm), encoded by appC and appB.
- 4 H+ [cytosol] + 0.5 O2 [cytosol] + Ubiquinol-8 [cytosol] → H2O [cytosol] + 4 H+ [periplasm] + Ubiquinone-8 [cytosol]. Cytochrome oxidase bo3 (ubiquinol-8: 4 protons) (periplasm), encoded by cyoD and cyoC and cyoB and cyoA.
- ADP [cytosol] + 4 H+ [periplasm] + Phosphate [cytosol] ⇌ ATP [cytosol] + H2O [cytosol] + 3 H+ [cytosol]. ATP synthase (four protons for one ATP) (periplasm) (EC 3.6.3.14), encoded by ((atpF and atpE and atpB) and (atpC and atpD and atpG and atpA and atpH) and atpI) or ((atpF and atpE and atpB) and (atpC and atpD and atpG and atpA and atpH)).
- Glycerol 3-phosphate + Ubiquinone-8 → Dihydroxyacetone phosphate + Ubiquinol-8 in the cytosol. Glycerol-3-phosphate dehydrogenase (ubiquinone-8), encoded by (glpA and glpB and glpC) or glpD.
- D-Glucose [periplasm] + H2O [periplasm] + Ubiquinone-8 [cytosol] → D-Gluconate [periplasm] + H+ [periplasm] + Ubiquinol-8 [cytosol]. Glucose dehydrogenase (ubiquinone-8 as acceptor) (periplasm), encoded by gcd or yliI.
- Hydrogen [cytosol] + 2 H+ [cytosol] + Ubiquinone-8 [cytosol] → 2 H+ [periplasm] + Ubiquinol-8 [cytosol]. Hydrogenase (ubiquinone-8: 2 protons) (periplasm), encoded by (hyaA and hyaB and hyaC) or (hybC and hybB and hybA and hybO) or (hycG and hycF and hyfG and hycD and hycC and hycB).
- D-Lactate + Ubiquinone-8 → Pyruvate + Ubiquinol-8 in the cytosol. D-lactate dehydrogenase, encoded by dld.
- H2O + Pyruvate + Ubiquinone-8 → Acetate + CO2 + Ubiquinol-8 in the cytosol. Pyruvate oxidase, encoded by poxB.
- L-Lactate + Ubiquinone-8 → Pyruvate + Ubiquinol-8 in the cytosol. L-Lactate dehydrogenase (ubiquinone) (EC 1.1.2.3), encoded by lldD or (ykgE and ykgF and ykgG).
- 4 H+ [cytosol] + NADH [cytosol] + Ubiquinone-8 [cytosol] → 3 H+ [periplasm] + NAD+ [cytosol] + Ubiquinol-8 [cytosol]. NADH dehydrogenase (ubiquinone-8 & 3 protons) (periplasm) (EC 1.6.5.3), encoded by nuoN and nuoM and nuoL and nuoK and nuoJ and nuoI and nuoH and nuoG and nuoF and nuoE and nuoC and nuoB and nuoA.
- H+ + NADH + Ubiquinone-8 → NAD+ + Ubiquinol-8 in the cytosol. NADH dehydrogenase (ubiquinone-8 ), encoded by ndh.
- H+ + NADPH + Ubiquinone-8 → NADP+ + Ubiquinol-8 in the cytosol. NADPH Quinone Reductase (Ubiquinone-8), encoded by mdaB.
- 2 H+ [cytosol] + Nitrate [cytosol] + Ubiquinol-8 [cytosol] → H2O [cytosol] + 2 H+ [periplasm] + Nitrite [cytosol] + Ubiquinone-8 [cytosol]. Nitrate reductase (Ubiquinol-8) (periplasm), encoded by (narV and narW and narH and narG) or (narG and narH and narJ and narI).
- 5 H+ + 3 NADH + Nitrite → 2 H2O + 3 NAD+ + Ammonium in the cytosol. Nitrite Reductase (NADH) (EC 1.7.1.4, 1.7.1.15), encoded by nirB and nirD.
- NAD+ + NADPH → NADH + NADP+ in the cytosol. NAD transhydrogenase (EC 1.6.1.3, 1.6.1.2, 1.6.1.1), encoded by sthA or (pntB and pntA).
- ATP + Phosphate ⇌ ADP + Diphosphate in the cytosol. Polyphosphate kinase, encoded by ppk.
- ATP + Diphosphate ⇌ ADP + Inorganic triphosphate in the cytosol. Polyphosphate kinase, encoded by ppk.
- Ubiquinone-8 + Succinate → Fumarate + Ubiquinol-8 in the cytosol. Succinate dehydrogenase (irreversible), encoded by sdhC and sdhD and sdhA and sdhB.
- 2 H+ [periplasm] + NADH [cytosol] + NADP+ [cytosol] → 2 H+ [cytosol] + NAD+ [cytosol] + NADPH [cytosol]. NAD(P) transhydrogenase (periplasm) (EC 1.6.1.1), encoded by pntB and pntA.
- 2 O2 + Ubiquinol-8 → 2 H+ + 2 Superoxide anion + Ubiquinone-8 in the cytosol. Quinol monooxygenase (Ubiquinol-8), encoded by ygiN.
- H+ + NADPH + Oxidized thioredoxin → NADP+ + Reduced thioredoxin in the cytosol. Thioredoxin reductase (NADPH) (EC 1.8.1.9, 1.6.4.5), encoded by (trxA and trxB) or (trxB and trxC).
- Dimethyl sulfoxide [periplasm] + Menaquinol 8 [cytosol] → Dimethyl sulfide [periplasm] + H2O [periplasm] + Menaquinone 8 [cytosol]. Dimethyl sulfoxide reductase (Menaquinol 8) (periplasm), no gene assigned.
- Glycerol 3-phosphate + Menaquinone 8 → Dihydroxyacetone phosphate + Menaquinol 8 in the cytosol. Glycerol-3-phosphate dehydrogenase (menaquinone-8), encoded by glpA and glpB and glpC.
- 2 H+ [cytosol] + Menaquinol 8 [cytosol] + 0.5 O2 [cytosol] → H2O [cytosol] + 2 H+ [periplasm] + Menaquinone 8 [cytosol]. Cytochrome oxidase bd (menaquinol-8: 2 protons) (periplasm), encoded by appC and appB.
- Hydrogen [cytosol] + 2 H+ [cytosol] + Menaquinone 8 [cytosol] → 2 H+ [periplasm] + Menaquinol 8 [cytosol]. Hydrogenase (menaquinone8: 2 protons) (periplasm), encoded by (hyaA and hyaB and hyaC) or (hybC and hybB and hybA and hybO).
- Dimethyl sulfoxide + Menaquinol 8 → Dimethyl sulfide + H2O + Menaquinone 8 in the cytosol. Dimethyl sulfoxide reductase (Menaquinol 8), encoded by dmsA and dmsB and dmsC.
- L-Lactate + Menaquinone 8 → Menaquinol 8 + Pyruvate in the cytosol. L-Lactate dehydrogenase (menaquinone) (EC 1.1.2.3), encoded by lldD or (ykgE and ykgF and ykgG).
- 2 H+ [cytosol] + Menaquinol 8 [cytosol] + Nitrate [cytosol] → H2O [cytosol] + 2 H+ [periplasm] + Menaquinone 8 [cytosol] + Nitrite [cytosol]. Nitrate reductase (Menaquinol-8) (periplasm), encoded by (narV and narW and narH and narG) or (narG and narH and narJ and narI).
- H+ + Menaquinone 8 + NADH → Menaquinol 8 + NAD+ in the cytosol. NADH dehydrogenase (menaquinone-8 & 0 protons), encoded by ndh.
- H+ + Menaquinol 8 + Trimethylamine N-oxide → H2O + Menaquinone 8 + Trimethylamine in the cytosol. Trimethylamine N-oxide reductase (menaquinol 8), encoded by dmsA and dmsB and dmsC.
- 4 H+ [cytosol] + Menaquinone 8 [cytosol] + NADH [cytosol] → 3 H+ [periplasm] + Menaquinol 8 [cytosol] + NAD+ [cytosol]. NADH dehydrogenase (menaquinone-8 & 3 protons) (periplasm) (EC 1.6.5.3), encoded by nuoN and nuoM and nuoL and nuoK and nuoJ and nuoI and nuoH and nuoG and nuoF and nuoE and nuoC and nuoB and nuoA.
- H+ [periplasm] + Menaquinol 8 [cytosol] + Trimethylamine N-oxide [periplasm] → H2O [periplasm] + Menaquinone 8 [cytosol] + Trimethylamine [periplasm]. Trimethylamine N-oxide reductase (menaquinol 8) (periplasm), encoded by torC and torA.
- H+ + Menaquinone 8 + NADPH → Menaquinol 8 + NADP+ in the cytosol. NADPH Quinone Reductase (Menaquinone-8), encoded by mdaB.
- Menaquinol 8 + 2 O2 → 2 H+ + Menaquinone 8 + 2 Superoxide anion in the cytosol. Quinol monooxygenase (menaquinol 8), encoded by ygiN.
- 2-Demethylmenaquinol 8 + Dimethyl sulfoxide → 2-Demethylmenaquinone 8 + Dimethyl sulfide + H2O in the cytosol. Dimethyl sulfoxide reductase (Demethylmenaquinol 8), encoded by dmsA and dmsB and dmsC.
- 2-Demethylmenaquinone 8 + Glycerol 3-phosphate → 2-Demethylmenaquinol 8 + Dihydroxyacetone phosphate in the cytosol. Glycerol-3-phosphate dehydrogenase (demethylmenaquinone-8) (EC 1.1.99.5), encoded by glpA and glpB and glpC.
- 2-Demethylmenaquinol 8 + H+ + Trimethylamine N-oxide → 2-Demethylmenaquinone 8 + H2O + Trimethylamine in the cytosol. Trimethylamine N-oxide reductase (demethylmenaquinol 8), encoded by dmsA and dmsB and dmsC.
- 2-Demethylmenaquinone 8 [cytosol] + Hydrogen [cytosol] + 2 H+ [cytosol] → 2-Demethylmenaquinol 8 [cytosol] + 2 H+ [periplasm]. Hydrogenase (Demethylmenaquinone-8: 2 protons) (periplasm) (EC 1.18.99.1), encoded by (hyaA and hyaB and hyaC) or (hybC and hybB and hybA and hybO).
- 2-Demethylmenaquinol 8 [cytosol] + H+ [periplasm] + Trimethylamine N-oxide [periplasm] → 2-Demethylmenaquinone 8 [cytosol] + H2O [periplasm] + Trimethylamine [periplasm]. Trimethylamine N-oxide reductase (demethylmenaquinol 8) (periplasm), encoded by torC and torA.
- 2-Demethylmenaquinone 8 [cytosol] + 4 H+ [cytosol] + NADH [cytosol] → 2-Demethylmenaquinol 8 [cytosol] + 3 H+ [periplasm] + NAD+ [cytosol]. NADH dehydrogenase (demethylmenaquinone-8 & 3 protons) (periplasm) (EC 1.6.5.3), encoded by nuoN and nuoM and nuoL and nuoK and nuoJ and nuoI and nuoH and nuoG and nuoF and nuoE and nuoC and nuoB and nuoA.
- 2-Demethylmenaquinone 8 + H+ + NADH → 2-Demethylmenaquinol 8 + NAD+ in the cytosol. NADH dehydrogenase (demethylmenaquinone-8 & 0 protons), encoded by ndh.
- 2-Demethylmenaquinone 8 + H+ + NADPH → 2-Demethylmenaquinol 8 + NADP+ in the cytosol. NADPH Quinone Reductase (2-Demethylmenaquinone-8), encoded by mdaB.

Genes: caiB, caiC, caiD, appC, appB, cyoD, cyoC, cyoB, cyoA, atpF, atpE, atpB, atpC, atpD, atpG, atpA, atpH, atpI, dmsA, dmsB, dmsC, glpA, glpB, glpC, glpD, gcd, yliI, hyaA, hyaB, hyaC, hybC, hybB, hybA, hybO, hycG, hycF, hyfG, hycD, hycC, hycB, dld, lldD, ykgE, ykgF, ykgG, ndh, nuoN, nuoM, nuoL, nuoK, nuoJ, nuoI, nuoH, nuoG, nuoF, nuoE, nuoC, nuoB, nuoA, mdaB, narV, narW, narH, narG, narJ, narI, sthA, pntB, pntA, nirB, nirD, ppk, poxB, sdhC, sdhD, sdhA, sdhB, torC, torA, ygiN, trxA, trxB, trxC